Organism: Homo sapiens

## Function
Catalyzes the transport of 2-oxoglutarate across the inner mitochondrial membrane in an electroneutral exchange for malate or other dicarboxylic acids, and plays an important role in several metabolic processes, including the malate-aspartate shuttle, the oxoglutarate/isocitrate shuttle, in gluconeogenesis from lactate, and in nitrogen metabolism (By similarity). Maintains mitochondrial fusion and fission events, and the organization and morphology of cristae (PubMed:21448454). Involved in the regulation of apoptosis (By similarity).

## Transport
Oxoglutaric acid: Mitochondrial Matrix <= Mitochondrial Intermembrane Space; Malic acid: Mitochondrial Matrix => Mitochondrial Intermembrane Space; transporter in Mitochondrial Inner Membrane
Malic acid: Cytosol => Mitochondrial Intermembrane Space
L-Malic acid: Cytosol => Mitochondrion; transporter in Mitochondrion

Enzyme or complex: Mitochondrial 2-oxoglutarate/malate carrier protein (SLC25A11, UniProt Q02978)